abscisate beta-glucosyltransferase
KEGG ortholog K14595
Symbol: AOG
EC: 2.4.1.263

Reactions catalysed
* Abscisate + UDP-glucose <=> Abscisic acid glucose ester + UDP (R07575)

Pathways
* Carotenoid biosynthesis (map00906)
* Metabolic pathways (map01100)
* Biosynthesis of secondary metabolites (map01110)

Functional classification
* KEGG Orthology (KO) > Brite Hierarchies > Protein families: metabolism > Glycosyltransferases
* Enzymes > 2. Transferases > 2.4  Glycosyltransferases > 2.4.1  Hexosyltransferases > 2.4.1.263  abscisate beta-glucosyltransferase
* Glycosyltransferases > Others > Hydrophobic molecule

Cross-references
* CAZy: GT1

References
* Xu ZJ et al. Cloning and characterization of the abscisic acid-specific glucosyltransferase gene from adzuki bean seedlings. Plant Physiol 129:1285-95 (2002) doi:10.1104/pp.001784
